Organism: Homo sapiens
Source: CORUM
Cell line: HEK293 cells
Purification: bioluminescence resonance energy transfer
Reference: PMID 24405750

Subunits (2):
- CNIH4 (cornichon family member 4): Protein cornichon homolog 4
- CXCR4 (C-X-C motif chemokine receptor 4): C-X-C chemokine receptor type 4

Complex: CNIH4-CXCR4 complex
CNIH4 interacts with newly synthesized G protein-coupled receptors (GPCR) and controls their export from the endoplasmic reticulum (PMID: 24405750).
Functions: intracellular protein transport; G protein-coupled receptor signaling pathway; chemokine-mediated signaling pathway
